Pathway figure: Schematic presentation of the ROS-DAPK-PKD1-GLUT4 axis as a novel pathway involved in contraction-induced glucose but not LCFA uptake
Paper: Protein Kinase D1 Is Essential for Contraction-induced Glucose Uptake but Is Not Involved in Fatty Acid Uptake into Cardiomyocytes. Ellen Dirkx, et al. J Biol Chem. 2012 Feb 17;287(8):5871-5881. PMC3285356, FIGURE 6
Candidate Mus musculus genes, from OCR of the figure and alias matching: Cd36, Pkd1, te

Caption: Schematic presentation of the ROS-DAPK-PKD1-GLUT4 axis as a novel pathway involved in contraction-induced glucose but not LCFA uptake. Upon contraction, both GLUT4 and CD36 are translocated from intracellular stores to the sarcolemma through a vesicle-mediated process. Whereas contraction-induced GLUT4 translocation depends on both AMPK and PKD1 activation, contraction-induced CD36 translocation requires AMPK, but not PKD1 activation. AMPK and PKD1 are activated upon contraction via separate signaling pathways. An increase in the AMP/ATP ratio enables LKB1 to activate AMPK. Additionally, AMPK activation is supported by ROS formation. Furthermore, increased ROS production and DAPK binding to PKD1 are upstream events for PKD1 activation. Remarkably, not only is PKD1 directly activated by a tumor suppressor (i.e. DAPK), but also LKB1, the upstream kinase of AMPK, is known to be a tumor suppressor. Hence, there is a striking symmetry in AMPK and PKD signaling toward GLUT4 translocation. Specifically, inactivation of LKB1 is involved in the development of the Peutz-Jeghers syndrome ().
